Regulon: PsrA regulon
Organism: Burkholderia phymatum STM815
Source: RegPrecise 3
Regulator type: Transcription factor
Regulation mode: repressor
Size: 11 genes in 2 operons
Method: comparative genomics reconstruction; positions are relative to the first gene's start codon
Biological process: Fatty acid degradation
Effector: Oleate
Regulator family: TetR
Regulator locus tag: Bphy_1699
Regulog: PsrA - Burkholderia

Regulated operons:
Operon fabH-fabD-fabG-acpP-fabF
  Site: AATCAAACGCGGGTATGATG at -201 (score 6)
  fabH (Bphy_0828): 3-oxoacyl-[acyl-carrier-protein] synthase, KASIII (EC 2.3.1.41)
  fabD (Bphy_0829): Malonyl CoA-acyl carrier protein transacylase (EC 2.3.1.39)
  fabG (Bphy_0830): 3-oxoacyl-[acyl-carrier protein] reductase (EC 1.1.1.100)
  acpP (Bphy_0831): Acyl carrier protein
  fabF (Bphy_0832): 3-oxoacyl-[acyl-carrier-protein] synthase, KASII (EC 2.3.1.41)
Operon psrA-fadE-fabG-Bphy_1702-fadA-fadD
  Site: AAAAGAACGCACGTTTCAAA at -100 (score 4.3)
  psrA (Bphy_1699): Transcriptional regulator for fatty acid degradation PsrA, TetR family
  fadE (Bphy_1700): Acyl-CoA dehydrogenase, short-chain specific (EC 1.3.99.2)
  fabG (Bphy_1701): 3-oxoacyl-[acyl-carrier protein] reductase (EC 1.1.1.100)
  Bphy_1702: Putative (R)-specific enoyl-CoA hydratase, MaoC- like
  fadA (Bphy_1703): 3-ketoacyl-CoA thiolase (EC 2.3.1.16) @ Acetyl-CoA acetyltransferase (EC 2.3.1.9)
  fadD (Bphy_1704): Long-chain-fatty-acid--CoA ligase (EC 6.2.1.3)
